Triggering Receptor Expressed on Myeloid Cells and 5′Adenosine Monophosphate-activated Protein kinase in the Inflammatory Response: A Potential Therapeutic Target
Triggering Receptor Expressed on Myeloid Cells and 5′Adenosine Monophosphate-activated Protein kinase in the Inflammatory Response: A Potential Therapeutic Target. Finosh G Thankam, et al. Expert Rev Clin Immunol. ;12(11):1239-1249. PMC5158012, Figure 3

Upon ligand binding the phosphorylation of ITAM (immunoreceptor tyrosine-based activation motif) associated with the adaptor protein DAP12 (DNAX activation protein of 12 kDa) occurs resulting in the recruitment and activation of Syk (spleen tyrosine kinase). Syk phosphorylates a battery of downstream kinases that activates NF-κβ and facilitates its nuclear translocation where it functions as a transcription factor for a panel of pro-inflammatory genes. TLR (toll-like receptor) signaling also integrates with TREM-1 pathway via NF-κβ signaling. All these events result in inflammation.

Possible Homo sapiens genes, matched automatically to the figure's text: SYK, MYD88, JAK2, MPO, TREM1
